Organism: Bacillales
Source: RegPrecise 3
Regulator type: Transcription factor
Regulation mode: repressor
Genomes: Bacillus clausii KSM-K16 (1 genes); Oceanobacillus iheyensis HTE831 (2 genes); Bacillus subtilis subsp. subtilis str. 168 (6 genes); Bacillus cereus ATCC 14579 (4 genes); Geobacillus kaustophilus HTA426 (16 genes); Bacillus halodurans C-125 (13 genes); Bacillus licheniformis DSM 13 (3 genes); Bacillus pumilus SAFR-032 (3 genes); Paenibacillus sp. JDR-2 (7 genes); Bacillus amyloliquefaciens FZB42 (5 genes); Anoxybacillus flavithermus WK1 (3 genes)
Most common sites: TTGTTAGATTTTCTTACAT, ATGTTAGAAATACTAACAT, tTGTaAactTTTaTAACAT, ATGTTAAGAATCCTTACAT, TTGACACATAATATAACAT, ATGTTAGAAAATATGACAA

Regulated gene orthologs, most conserved first:
- tnrA (Transcriptional regulator of nitrogen assimilation, MerR family): 8 of 11 genomes (ABC1760, BSU13310, GK1860, BH1494, BLi01490, BPUM_1230, Pjdr2_5154, Aflv_1544)
- glnR (Transcriptional regulator of nitrogen excess response, MerR family): 8 of 11 genomes (OB1650, BSU17450, BC3706, GK1326, BLi01992, BPUM_1636, RBAM_017250, Aflv_1508)
- glnA (Glutamine synthetase type I (EC 6.3.1.2)): 7 of 11 genomes (OB1651, BSU17460, GK1327, BLi01993, BPUM_1637, RBAM_017260, Aflv_1507)
- ureA (Urease gamma subunit (EC 3.5.1.5)): 5 of 11 genomes (BSU36660, GK1932, BH0252, Pjdr2_4328, RBAM_033830)
- ureB (Urease beta subunit (EC 3.5.1.5)): 5 of 11 genomes (BSU36650, GK1931, BH0253, Pjdr2_4327, RBAM_033820)
- ureC (Urease alpha subunit (EC 3.5.1.5)): 5 of 11 genomes (BSU36640, GK1930, BH0254, Pjdr2_4326, RBAM_033810)
- ureF (Urease accessory protein UreF): 3 of 11 genomes (GK1928, BH0256, Pjdr2_4325)
- ureG (Urease accessory protein UreG): 3 of 11 genomes (GK1927, BH0257, Pjdr2_4324)
- ureD (Urease accessory protein UreD): 3 of 11 genomes (GK1926, BH0258, Pjdr2_4323)
- utrA (Urea ABC transporter, urea binding protein): 2 of 11 genomes (GK1937, BH0251)
- urtB (Urea ABC transporter, permease protein UrtB): 2 of 11 genomes (GK1936, BH0250)
- urtC (Urea ABC transporter, permease protein UrtC): 2 of 11 genomes (GK1935, BH0249)
- urtD (Urea ABC transporter, ATPase protein UrtD): 2 of 11 genomes (GK1934, BH0248)
- urtE (Urea ABC transporter, ATPase protein UrtE): 2 of 11 genomes (GK1933, BH0247)
- ureE (Urease accessory protein UreE): 2 of 11 genomes (GK1929, BH0255)
- nrgA (Ammonium transporter): 1 of 11 genomes (BC1156)
- alsT (Sodium/proton-dependent alanine carrier protein): 1 of 11 genomes (BC5051)
- gltP (Glutamate-aspartate carrier protein): 1 of 11 genomes (BC1432)
- ureH (Urease accessory protein): 1 of 11 genomes (GK1925)

Regulog: GlnR - Bacillales
Biological process: Nitrogen assimilation
Effector: Feedback-inhibited GlnA, glutamine synthetase
Regulator family: MerR
